3,8-divinyl chlorophyllide a reductase
EC 1.3.7.14
Class: Oxidoreductases > Acting on the CH-CH group of donors > With an iron-sulfur protein as acceptor
Systematic name: bacteriochlorophyllide-g:ferredoxin C-81-oxidoreductase

[Reaction]
  bacteriochlorophyllide g + 2 oxidized ferredoxin [iron-sulfur] cluster + ADP + phosphate = 3,8-divinyl chlorophyllide a + 2 reduced ferredoxin [iron-sulfur] cluster + ATP + H2O + 2 H+

[Reactions in KEGG]
  Bacteriochlorophyllide g + 2 Oxidized ferredoxin + ADP + Orthophosphate <=> Divinyl chlorophyllide a + 2 Reduced ferredoxin + ATP + H2O + 2 H+ (R11531)

[Substrates]
  bacteriochlorophyllide g; oxidized ferredoxin [iron-sulfur] cluster; ADP; phosphate

[Products]
  3,8-divinyl chlorophyllide a; reduced ferredoxin [iron-sulfur] cluster; ATP; H2O; H+

[Comment]
  The enzyme, found only in bacteriochlorophyll b-producing bacteria, catalyses the introduction of a C-8 ethylidene group. The enzyme contains a [4Fe-4S] cluster, and structurally resembles the Fe protein/MoFe protein complex of nitrogenase. It is very similar to EC 1.3.7.15, chlorophyllide a reductase, and is composed of three subunits. Two of them form the catalytic component, while the third one functions as an ATP-dependent reductase component that catalyses the electron transfer from ferredoxin to the catalytic component.

[Orthologs]
  3,8-divinyl chlorophyllide a/chlorophyllide a reductase subunit X (bchX, K11333)
  3,8-divinyl chlorophyllide a/chlorophyllide a reductase subunit Y (bchY, K11334)
  3,8-divinyl chlorophyllide a/chlorophyllide a reductase subunit Z (bchZ, K11335)

[History]
  EC 1.3.7.14 created 2016

[References]
  Tsukatani Y et al. An unexpectedly branched biosynthetic pathway for bacteriochlorophyll b capable of absorbing near-infrared light. Sci Rep 3:1217 (2013) PMID:23386973
  Tsukatani Y et al. Rhodobacter sphaeroides mutants overexpressing chlorophyllide a oxidoreductase of Blastochloris viridis elucidate functions of enzymes in late bacteriochlorophyll  biosynthetic pathways. Sci Rep 5:9741 (2015) PMID:25978726
